Relations of Homo sapiens LINC01049 in Comparative Toxicogenomics Database, through Pathway Commons

LINC01049 is affected by titanium dioxide [PMID 34973136].